MNXR109983: alpha-1,6-mannosyl-glycoprotein 4-beta-N-acetylglucosaminyltransferase

Reaction: UDP + G00022 = UDP-N-acetyl-D-glucosamine + G00021
Not balanced or not checked.
Compounds:
- UDP (MNXM1102130; keggG:G10619)
- G00022 (MNXM13396; keggG:G00022)
- UDP-N-acetyl-D-glucosamine (MNXM736712; keggG:G10610)
- G00021 (MNXM9264; keggG:G00021)
EC numbers: 2.4.1.201 (alpha-1,6-mannosyl-glycoprotein 4-beta-N-acetylglucosaminyltransferase)

The same reaction in each source database:
- KEGG R05992: UDP-N-acetyl-D-glucosamine + G00021 <=> UDP + G00022
